csf1rb (ZFIN:ZDB-GENE-091118-1)
Organism: Danio rerio
Type: Gene Ontology causal activity model

Annotated activities:
- csf1rb acts causally upstream of or within regulation of odontogenesis [PMID 31932352]
- csf1rb acts causally upstream of or within regulation of osteoclast development [PMID 31932352]